A KEGG ortholog group

The ortholog described above: small nucleolar RNA SNORD37
KEGG ortholog K27210
Symbol: SNORD37, U37

## Genes in model organisms
  Homo sapiens (human): 124900345, 124900350, SNORD37
  Mus musculus (house mouse): Snord37
  Rattus norvegicus (rat): Snord37
